Caption: SMO is the key signal transducer in the Hh pathway. In the absence of Hh, the Hh receptor PTC can suppress SMO activity and repressor forms of Gli (GliR) are generated, leading to downregulation of Hh target genes. In the presence of Hh ligands (Shh, Ihh or Dhh), PTC is unable to affect SMO signaling. SMO somehow can promote formation of activated forms of Gli (GliA), resulting in upregulation of Hh target genes. Gene mutations (PTC, SMO) or abnormal over-expression of Hh ligands all can lead to elevated expression of Hh target genes.
Paper: Implications of hedgehog signaling antagonists for cancer therapy. Jingwu Xie. Acta Biochim Biophys Sin (Shanghai). ;40(7):670-680. PMC2515624, F1
Pathway figure: Implications of hedgehog signaling antagonists for cancer therapy
